Curated chemical-gene interactions, Comparative Toxicogenomics Database
Organism: Oryzias latipes

Effects on cell and tissue processes:
- [the compound affects embryo development] which affects bone development, in Embryo, Nonmammalian, Spine (PMID 39779229)
- the compound affects embryo development, in Embryo, Nonmammalian (PMID 39779229)
- [the compound affects embryo development] which affects eye development, in Embryo, Nonmammalian, Eye (PMID 39779229)
- [the compound affects embryo development] which affects heart development, in Embryo, Nonmammalian, Heart (PMID 39779229)

Compound: nickel nitrate (MeSH C035197)
